A KEGG ortholog group

## Pathways
* Cell cycle - yeast (map04111)
* Ubiquitin mediated proteolysis (map04120)

## Functional classification
* KEGG Orthology (KO) > Brite Hierarchies > Protein families: genetic information processing > Ubiquitin system
* Ubiquitin system > Ubiquitin ligases (E3) > Multi subunit type E3 > SCF complex > Target recognizing subunit (F-box)

Name of this ortholog: F-box and WD-40 domain protein CDC4
KEGG ortholog K03361
Symbol: CDC4

## Genes in model organisms
* Saccharomyces cerevisiae (budding yeast): CDC4
* Schizosaccharomyces pombe (fission yeast): pop1, pop2

## Cross-references
* COG: COG2319

## References
* Goh PY and Surana U. Cdc4, a protein required for the onset of S phase, serves an essential function during G(2)/M transition in Saccharomyces cerevisiae. Mol Cell Biol 19:5512-22 (1999) doi:10.1128/MCB.19.8.5512
* Yamano H et al. Requirement of the SCFPop1/Pop2 Ubiquitin Ligase for Degradation of the Fission Yeast S Phase Cyclin Cig2. J Biol Chem 279:18974-80 (2004) doi:10.1074/jbc.M311060200
